MNXR189816: ATP:1-phosphatidyl-1D-myo-inositol-4-phosphate 5-phosphotransferase

Reaction: 1-Phosphatidyl-1D-myo-inositol 4-phosphate (MNXM1105932) + 4 H(+) (MNXM1) + ATP (MNXM3) = 1-Phosphatidyl-D-myo-inositol 4,5-bisphosphate (MNXM1106037) + ADP (MNXM40333)
Mass and charge balanced.
Compounds:
- 1-Phosphatidyl-1D-myo-inositol 4-phosphate (MNXM1105932; keggC:C01277), C11H15O16P2*2, charge -3, SMILES [*]C(=O)OC[C@H](COP(=O)([O-])O[C@H]1[C@H](O)[C@@H](O)[C@H](OP(=O)([O-])[O-])[C@@H](O)[C@H]1O)OC([*])=O
- H(+) (MNXM1; mnx:PROTON), H, charge 1, SMILES [H+]
- ATP (MNXM3; chebi:30616), C10H12N5O13P3, charge -4, SMILES NC1=NC=NC2=C1N=CN2[C@@H]1O[C@H](COP(=O)([O-])OP(=O)([O-])OP(=O)([O-])[O-])[C@@H](O)[C@H]1O
- 1-Phosphatidyl-D-myo-inositol 4,5-bisphosphate (MNXM1106037; keggC:C04637), C11H19O19P3*2, charge 0, SMILES [*]C(=O)OC[C@H](COP(=O)(O)O[C@@H]1[C@H](O)[C@H](O)[C@@H](OP(=O)(O)O)[C@H](OP(=O)(O)O)[C@H]1O)OC([*])=O
- ADP (MNXM40333; chebi:456216), C10H12N5O10P2, charge -3, SMILES NC1=NC=NC2=C1N=CN2[C@@H]1O[C@H](COP(=O)([O-])OP(=O)([O-])[O-])[C@@H](O)[C@H]1O
EC numbers: 2.7.1.68 (1-phosphatidylinositol-4-phosphate 5-kinase)

The same reaction in each source database:
- KEGG R03469 (ATP:1-phosphatidyl-1D-myo-inositol-4-phosphate 5-phosphotransferase): ATP + 1-Phosphatidyl-1D-myo-inositol 4-phosphate <=> ADP + 1-Phosphatidyl-D-myo-inositol 4,5-bisphosphate
